Xylene degradation in Gloeocapsopsis dulcis
Subsystem of Moore2023 - Gloeocapsopsis dulcis model  (BioModels MODEL2303050001), a genome-scale metabolic model of Gloeocapsopsis dulcis. It holds 1 reaction.
The model assigns no subsystems; reactions are grouped by the KEGG pathway of their KEGG reaction, so a group may be only a fragment of its pathway.

reaction | equation | compartment | EC | gene rule | PMID
acetaldehyde:NAD+ oxidoreductase (CoA-acetylating) | NAD + CoA + Acetaldehyde ⇌ NADH + Acetyl-CoA + H+ | cytosol | 1.2.1.10 | - | -